# gga-let-7b

Organism: Gallus gallus
Source: miRTarBase
Content: experimentally tested microRNA to target interactions; genes are those of the organism named

Repressed targets with strong evidence (2):
- TGFBR1 (transforming growth factor beta receptor 1): Luciferase reporter assay; PMID 26297836
- LIN28B (lin-28 homolog B): Luciferase reporter assay; PMID 26297836
